Curated chemical-gene interactions, Comparative Toxicogenomics Database (part 47 of 110)
Organism: Homo sapiens

- [NOG protein co-treated with Phenylmercuric Acetate co-treated with the compound co-treated with 4-(5-benzo(1,3)dioxol-5-yl-4-pyridin-2-yl-1H-imidazol-2-yl)benzamide] results in decreased expression of KCNA5 mRNA (PMID 27188386)
- [NOG protein co-treated with entinostat co-treated with the compound co-treated with 4-(5-benzo(1,3)dioxol-5-yl-4-pyridin-2-yl-1H-imidazol-2-yl)benzamide] results in decreased expression of KCNAB1 mRNA (PMID 27188386)
- [NOG protein co-treated with Phenylmercuric Acetate co-treated with the compound co-treated with 4-(5-benzo(1,3)dioxol-5-yl-4-pyridin-2-yl-1H-imidazol-2-yl)benzamide] results in decreased expression of KCNB1 mRNA (PMID 27188386)
- [NOG protein co-treated with Valproic Acid co-treated with the compound co-treated with 4-(5-benzo(1,3)dioxol-5-yl-4-pyridin-2-yl-1H-imidazol-2-yl)benzamide] results in decreased expression of KCNB1 mRNA (PMID 27188386)
- [NOG protein co-treated with Panobinostat co-treated with the compound co-treated with 4-(5-benzo(1,3)dioxol-5-yl-4-pyridin-2-yl-1H-imidazol-2-yl)benzamide] results in decreased expression of KCNC1 mRNA (PMID 27188386)
- [NOG protein co-treated with Phenylmercuric Acetate co-treated with the compound co-treated with 4-(5-benzo(1,3)dioxol-5-yl-4-pyridin-2-yl-1H-imidazol-2-yl)benzamide] results in decreased expression of KCNC1 mRNA (PMID 27188386)
- [NOG protein co-treated with Valproic Acid co-treated with the compound co-treated with 4-(5-benzo(1,3)dioxol-5-yl-4-pyridin-2-yl-1H-imidazol-2-yl)benzamide] results in decreased expression of KCNC3 mRNA (PMID 27188386)
- [NOG protein co-treated with entinostat co-treated with the compound co-treated with 4-(5-benzo(1,3)dioxol-5-yl-4-pyridin-2-yl-1H-imidazol-2-yl)benzamide] results in decreased expression of KCND2 mRNA (PMID 27188386)
- [NOG protein co-treated with Panobinostat co-treated with the compound co-treated with 4-(5-benzo(1,3)dioxol-5-yl-4-pyridin-2-yl-1H-imidazol-2-yl)benzamide] results in decreased expression of KCND2 mRNA (PMID 27188386)
- [NOG protein co-treated with Phenylmercuric Acetate co-treated with the compound co-treated with 4-(5-benzo(1,3)dioxol-5-yl-4-pyridin-2-yl-1H-imidazol-2-yl)benzamide] results in decreased expression of KCND2 mRNA (PMID 27188386)
- [NOG protein co-treated with trichostatin A co-treated with the compound co-treated with 4-(5-benzo(1,3)dioxol-5-yl-4-pyridin-2-yl-1H-imidazol-2-yl)benzamide] results in decreased expression of KCND2 mRNA (PMID 27188386)
- [NOG protein co-treated with Valproic Acid co-treated with the compound co-treated with 4-(5-benzo(1,3)dioxol-5-yl-4-pyridin-2-yl-1H-imidazol-2-yl)benzamide] results in decreased expression of KCND2 mRNA (PMID 27188386)
- [NOG protein co-treated with Valproic Acid co-treated with the compound co-treated with 4-(5-benzo(1,3)dioxol-5-yl-4-pyridin-2-yl-1H-imidazol-2-yl)benzamide] results in increased expression of KCNE1 mRNA (PMID 27188386)
- [NOG protein co-treated with entinostat co-treated with the compound co-treated with 4-(5-benzo(1,3)dioxol-5-yl-4-pyridin-2-yl-1H-imidazol-2-yl)benzamide] results in increased expression of KCNE3 mRNA (PMID 27188386)
- [NOG protein co-treated with Phenylmercuric Acetate co-treated with the compound co-treated with 4-(5-benzo(1,3)dioxol-5-yl-4-pyridin-2-yl-1H-imidazol-2-yl)benzamide] results in increased expression of KCNE3 mRNA (PMID 27188386)
- [NOG protein co-treated with Panobinostat co-treated with the compound co-treated with 4-(5-benzo(1,3)dioxol-5-yl-4-pyridin-2-yl-1H-imidazol-2-yl)benzamide] results in increased expression of KCNG1 mRNA (PMID 27188386)
- [NOG protein co-treated with trichostatin A co-treated with the compound co-treated with 4-(5-benzo(1,3)dioxol-5-yl-4-pyridin-2-yl-1H-imidazol-2-yl)benzamide] results in increased expression of KCNG1 mRNA (PMID 27188386)
- [NOG protein co-treated with Valproic Acid co-treated with the compound co-treated with 4-(5-benzo(1,3)dioxol-5-yl-4-pyridin-2-yl-1H-imidazol-2-yl)benzamide] results in increased expression of KCNG1 mRNA (PMID 27188386)
- [NOG protein co-treated with Phenylmercuric Acetate co-treated with the compound co-treated with 4-(5-benzo(1,3)dioxol-5-yl-4-pyridin-2-yl-1H-imidazol-2-yl)benzamide] results in decreased expression of KCNG3 mRNA (PMID 27188386)
- [NOG protein co-treated with trichostatin A co-treated with the compound co-treated with 4-(5-benzo(1,3)dioxol-5-yl-4-pyridin-2-yl-1H-imidazol-2-yl)benzamide] results in decreased expression of KCNG3 mRNA (PMID 27188386)
- [NOG protein co-treated with Valproic Acid co-treated with the compound co-treated with 4-(5-benzo(1,3)dioxol-5-yl-4-pyridin-2-yl-1H-imidazol-2-yl)benzamide] results in decreased expression of KCNG3 mRNA (PMID 27188386)
- [NOG protein co-treated with Panobinostat co-treated with the compound co-treated with 4-(5-benzo(1,3)dioxol-5-yl-4-pyridin-2-yl-1H-imidazol-2-yl)benzamide] results in decreased expression of KCNH5 mRNA (PMID 27188386)
- [NOG protein co-treated with Phenylmercuric Acetate co-treated with the compound co-treated with 4-(5-benzo(1,3)dioxol-5-yl-4-pyridin-2-yl-1H-imidazol-2-yl)benzamide] results in decreased expression of KCNH5 mRNA (PMID 27188386)
- [NOG protein co-treated with Valproic Acid co-treated with the compound co-treated with 4-(5-benzo(1,3)dioxol-5-yl-4-pyridin-2-yl-1H-imidazol-2-yl)benzamide] results in decreased expression of KCNH5 mRNA (PMID 27188386)
- [NOG protein co-treated with Phenylmercuric Acetate co-treated with the compound co-treated with 4-(5-benzo(1,3)dioxol-5-yl-4-pyridin-2-yl-1H-imidazol-2-yl)benzamide] results in increased expression of KCNH7 mRNA (PMID 27188386)
- [NOG protein co-treated with Valproic Acid co-treated with the compound co-treated with 4-(5-benzo(1,3)dioxol-5-yl-4-pyridin-2-yl-1H-imidazol-2-yl)benzamide] results in increased expression of KCNH7 mRNA (PMID 27188386)
- [NOG protein co-treated with Phenylmercuric Acetate co-treated with the compound co-treated with 4-(5-benzo(1,3)dioxol-5-yl-4-pyridin-2-yl-1H-imidazol-2-yl)benzamide] results in increased expression of KCNIP4 mRNA (PMID 27188386)
- [NOG protein co-treated with entinostat co-treated with the compound co-treated with 4-(5-benzo(1,3)dioxol-5-yl-4-pyridin-2-yl-1H-imidazol-2-yl)benzamide] results in increased expression of KCNJ12 mRNA (PMID 27188386)
- [NOG protein co-treated with mercuric bromide co-treated with the compound co-treated with 4-(5-benzo(1,3)dioxol-5-yl-4-pyridin-2-yl-1H-imidazol-2-yl)benzamide] results in decreased expression of KCNJ12 mRNA (PMID 27188386)
- [NOG protein co-treated with Phenylmercuric Acetate co-treated with the compound co-treated with 4-(5-benzo(1,3)dioxol-5-yl-4-pyridin-2-yl-1H-imidazol-2-yl)benzamide] results in decreased expression of KCNJ12 mRNA (PMID 27188386)
- [NOG protein co-treated with belinostat co-treated with the compound co-treated with 4-(5-benzo(1,3)dioxol-5-yl-4-pyridin-2-yl-1H-imidazol-2-yl)benzamide] results in decreased expression of KCNJ13 mRNA (PMID 27188386)
- [NOG protein co-treated with entinostat co-treated with the compound co-treated with 4-(5-benzo(1,3)dioxol-5-yl-4-pyridin-2-yl-1H-imidazol-2-yl)benzamide] results in decreased expression of KCNJ13 mRNA (PMID 27188386)
- [NOG protein co-treated with Panobinostat co-treated with the compound co-treated with 4-(5-benzo(1,3)dioxol-5-yl-4-pyridin-2-yl-1H-imidazol-2-yl)benzamide] results in decreased expression of KCNJ13 mRNA (PMID 27188386)
- [NOG protein co-treated with Phenylmercuric Acetate co-treated with the compound co-treated with 4-(5-benzo(1,3)dioxol-5-yl-4-pyridin-2-yl-1H-imidazol-2-yl)benzamide] results in decreased expression of KCNJ13 mRNA (PMID 27188386)
- [NOG protein co-treated with trichostatin A co-treated with the compound co-treated with 4-(5-benzo(1,3)dioxol-5-yl-4-pyridin-2-yl-1H-imidazol-2-yl)benzamide] results in decreased expression of KCNJ13 mRNA (PMID 27188386)
- [NOG protein co-treated with Valproic Acid co-treated with the compound co-treated with 4-(5-benzo(1,3)dioxol-5-yl-4-pyridin-2-yl-1H-imidazol-2-yl)benzamide] results in decreased expression of KCNJ13 mRNA (PMID 27188386)
- [NOG protein co-treated with Phenylmercuric Acetate co-treated with the compound co-treated with 4-(5-benzo(1,3)dioxol-5-yl-4-pyridin-2-yl-1H-imidazol-2-yl)benzamide] results in increased expression of KCNJ16 mRNA (PMID 27188386)
- [NOG protein co-treated with Phenylmercuric Acetate co-treated with the compound co-treated with 4-(5-benzo(1,3)dioxol-5-yl-4-pyridin-2-yl-1H-imidazol-2-yl)benzamide] results in increased expression of KCNJ2 mRNA (PMID 27188386)
- [NOG protein co-treated with Valproic Acid co-treated with the compound co-treated with 4-(5-benzo(1,3)dioxol-5-yl-4-pyridin-2-yl-1H-imidazol-2-yl)benzamide] results in decreased expression of KCNJ2 mRNA (PMID 27188386)
- [NOG protein co-treated with belinostat co-treated with the compound co-treated with 4-(5-benzo(1,3)dioxol-5-yl-4-pyridin-2-yl-1H-imidazol-2-yl)benzamide] results in decreased expression of KCNJ3 mRNA (PMID 27188386)
- [NOG protein co-treated with entinostat co-treated with the compound co-treated with 4-(5-benzo(1,3)dioxol-5-yl-4-pyridin-2-yl-1H-imidazol-2-yl)benzamide] results in decreased expression of KCNJ3 mRNA (PMID 27188386)
- [NOG protein co-treated with Panobinostat co-treated with the compound co-treated with 4-(5-benzo(1,3)dioxol-5-yl-4-pyridin-2-yl-1H-imidazol-2-yl)benzamide] results in decreased expression of KCNJ3 mRNA (PMID 27188386)
- [NOG protein co-treated with p-Chloromercuribenzoic Acid co-treated with the compound co-treated with 4-(5-benzo(1,3)dioxol-5-yl-4-pyridin-2-yl-1H-imidazol-2-yl)benzamide] results in decreased expression of KCNJ3 mRNA (PMID 27188386)
- [NOG protein co-treated with Phenylmercuric Acetate co-treated with the compound co-treated with 4-(5-benzo(1,3)dioxol-5-yl-4-pyridin-2-yl-1H-imidazol-2-yl)benzamide] results in decreased expression of KCNJ3 mRNA (PMID 27188386)
- [NOG protein co-treated with Phenylmercuric Acetate co-treated with the compound co-treated with 4-(5-benzo(1,3)dioxol-5-yl-4-pyridin-2-yl-1H-imidazol-2-yl)benzamide] results in decreased expression of KCNJ4 mRNA (PMID 27188386)
- [NOG protein co-treated with Valproic Acid co-treated with the compound co-treated with 4-(5-benzo(1,3)dioxol-5-yl-4-pyridin-2-yl-1H-imidazol-2-yl)benzamide] results in decreased expression of KCNJ4 mRNA (PMID 27188386)
- [NOG protein co-treated with Valproic Acid co-treated with the compound co-treated with 4-(5-benzo(1,3)dioxol-5-yl-4-pyridin-2-yl-1H-imidazol-2-yl)benzamide] results in increased expression of KCNJ8 mRNA (PMID 27188386)
- [NOG protein co-treated with entinostat co-treated with the compound co-treated with 4-(5-benzo(1,3)dioxol-5-yl-4-pyridin-2-yl-1H-imidazol-2-yl)benzamide] results in increased expression of KCNK1 mRNA (PMID 27188386)
- [NOG protein co-treated with mercuric bromide co-treated with the compound co-treated with 4-(5-benzo(1,3)dioxol-5-yl-4-pyridin-2-yl-1H-imidazol-2-yl)benzamide] results in increased expression of KCNK1 mRNA (PMID 27188386)
- [NOG protein co-treated with Panobinostat co-treated with the compound co-treated with 4-(5-benzo(1,3)dioxol-5-yl-4-pyridin-2-yl-1H-imidazol-2-yl)benzamide] results in increased expression of KCNK1 mRNA (PMID 27188386)
- [NOG protein co-treated with Phenylmercuric Acetate co-treated with the compound co-treated with 4-(5-benzo(1,3)dioxol-5-yl-4-pyridin-2-yl-1H-imidazol-2-yl)benzamide] results in increased expression of KCNK1 mRNA (PMID 27188386)
- [NOG protein co-treated with trichostatin A co-treated with the compound co-treated with 4-(5-benzo(1,3)dioxol-5-yl-4-pyridin-2-yl-1H-imidazol-2-yl)benzamide] results in increased expression of KCNK1 mRNA (PMID 27188386)
- [NOG protein co-treated with Valproic Acid co-treated with the compound co-treated with 4-(5-benzo(1,3)dioxol-5-yl-4-pyridin-2-yl-1H-imidazol-2-yl)benzamide] results in increased expression of KCNK1 mRNA (PMID 27188386)
- [NOG protein co-treated with entinostat co-treated with the compound co-treated with 4-(5-benzo(1,3)dioxol-5-yl-4-pyridin-2-yl-1H-imidazol-2-yl)benzamide] results in decreased expression of KCNK10 mRNA (PMID 27188386)
- [NOG protein co-treated with mercuric bromide co-treated with the compound co-treated with 4-(5-benzo(1,3)dioxol-5-yl-4-pyridin-2-yl-1H-imidazol-2-yl)benzamide] results in decreased expression of KCNK10 mRNA (PMID 27188386)
- [NOG protein co-treated with Panobinostat co-treated with the compound co-treated with 4-(5-benzo(1,3)dioxol-5-yl-4-pyridin-2-yl-1H-imidazol-2-yl)benzamide] results in decreased expression of KCNK10 mRNA (PMID 27188386)
- [NOG protein co-treated with p-Chloromercuribenzoic Acid co-treated with the compound co-treated with 4-(5-benzo(1,3)dioxol-5-yl-4-pyridin-2-yl-1H-imidazol-2-yl)benzamide] results in decreased expression of KCNK10 mRNA (PMID 27188386)
- [NOG protein co-treated with Phenylmercuric Acetate co-treated with the compound co-treated with 4-(5-benzo(1,3)dioxol-5-yl-4-pyridin-2-yl-1H-imidazol-2-yl)benzamide] results in decreased expression of KCNK10 mRNA (PMID 27188386)
- [NOG protein co-treated with trichostatin A co-treated with the compound co-treated with 4-(5-benzo(1,3)dioxol-5-yl-4-pyridin-2-yl-1H-imidazol-2-yl)benzamide] results in decreased expression of KCNK10 mRNA (PMID 27188386)
- [NOG protein co-treated with Valproic Acid co-treated with the compound co-treated with 4-(5-benzo(1,3)dioxol-5-yl-4-pyridin-2-yl-1H-imidazol-2-yl)benzamide] results in decreased expression of KCNK10 mRNA (PMID 27188386)
- [NOG protein co-treated with Phenylmercuric Acetate co-treated with the compound co-treated with 4-(5-benzo(1,3)dioxol-5-yl-4-pyridin-2-yl-1H-imidazol-2-yl)benzamide] results in decreased expression of KCNK12 mRNA (PMID 27188386)
- [NOG protein co-treated with trichostatin A co-treated with the compound co-treated with 4-(5-benzo(1,3)dioxol-5-yl-4-pyridin-2-yl-1H-imidazol-2-yl)benzamide] results in increased expression of KCNK5 mRNA (PMID 27188386)
- [NOG protein co-treated with Valproic Acid co-treated with the compound co-treated with 4-(5-benzo(1,3)dioxol-5-yl-4-pyridin-2-yl-1H-imidazol-2-yl)benzamide] results in increased expression of KCNK5 mRNA (PMID 27188386)
- [NOG protein co-treated with Vorinostat co-treated with the compound co-treated with 4-(5-benzo(1,3)dioxol-5-yl-4-pyridin-2-yl-1H-imidazol-2-yl)benzamide] results in increased expression of KCNK5 mRNA (PMID 27188386)
- [NOG protein co-treated with entinostat co-treated with the compound co-treated with 4-(5-benzo(1,3)dioxol-5-yl-4-pyridin-2-yl-1H-imidazol-2-yl)benzamide] results in increased expression of KCNK6 mRNA (PMID 27188386)
- [NOG protein co-treated with Valproic Acid co-treated with the compound co-treated with 4-(5-benzo(1,3)dioxol-5-yl-4-pyridin-2-yl-1H-imidazol-2-yl)benzamide] results in increased expression of KCNK6 mRNA (PMID 27188386)
- [NOG protein co-treated with Phenylmercuric Acetate co-treated with the compound co-treated with 4-(5-benzo(1,3)dioxol-5-yl-4-pyridin-2-yl-1H-imidazol-2-yl)benzamide] results in increased expression of KCNMB4 mRNA (PMID 27188386)
- [NOG protein co-treated with Valproic Acid co-treated with the compound co-treated with 4-(5-benzo(1,3)dioxol-5-yl-4-pyridin-2-yl-1H-imidazol-2-yl)benzamide] results in increased expression of KCNMB4 mRNA (PMID 27188386)
- [NOG protein co-treated with entinostat co-treated with the compound co-treated with 4-(5-benzo(1,3)dioxol-5-yl-4-pyridin-2-yl-1H-imidazol-2-yl)benzamide] results in increased expression of KCNN2 mRNA (PMID 27188386)
- [NOG protein co-treated with Phenylmercuric Acetate co-treated with the compound co-treated with 4-(5-benzo(1,3)dioxol-5-yl-4-pyridin-2-yl-1H-imidazol-2-yl)benzamide] results in decreased expression of KCNN2 mRNA (PMID 27188386)
- [NOG protein co-treated with Valproic Acid co-treated with the compound co-treated with 4-(5-benzo(1,3)dioxol-5-yl-4-pyridin-2-yl-1H-imidazol-2-yl)benzamide] results in increased expression of KCNN2 mRNA (PMID 27188386)
- [NOG protein co-treated with Panobinostat co-treated with the compound co-treated with 4-(5-benzo(1,3)dioxol-5-yl-4-pyridin-2-yl-1H-imidazol-2-yl)benzamide] results in decreased expression of KCNN3 mRNA (PMID 27188386)
- [NOG protein co-treated with Phenylmercuric Acetate co-treated with the compound co-treated with 4-(5-benzo(1,3)dioxol-5-yl-4-pyridin-2-yl-1H-imidazol-2-yl)benzamide] results in decreased expression of KCNN3 mRNA (PMID 27188386)
- [NOG protein co-treated with Phenylmercuric Acetate co-treated with the compound co-treated with 4-(5-benzo(1,3)dioxol-5-yl-4-pyridin-2-yl-1H-imidazol-2-yl)benzamide] results in decreased expression of KCNQ1 mRNA (PMID 27188386)
- [NOG protein co-treated with Valproic Acid co-treated with the compound co-treated with 4-(5-benzo(1,3)dioxol-5-yl-4-pyridin-2-yl-1H-imidazol-2-yl)benzamide] results in increased expression of KCNQ1 mRNA (PMID 27188386)
- [NOG protein co-treated with mercuric bromide co-treated with the compound co-treated with 4-(5-benzo(1,3)dioxol-5-yl-4-pyridin-2-yl-1H-imidazol-2-yl)benzamide] results in decreased expression of KCNQ2 mRNA (PMID 27188386)
- [NOG protein co-treated with Phenylmercuric Acetate co-treated with the compound co-treated with 4-(5-benzo(1,3)dioxol-5-yl-4-pyridin-2-yl-1H-imidazol-2-yl)benzamide] results in decreased expression of KCNQ2 mRNA (PMID 27188386)
- [NOG protein co-treated with trichostatin A co-treated with the compound co-treated with 4-(5-benzo(1,3)dioxol-5-yl-4-pyridin-2-yl-1H-imidazol-2-yl)benzamide] results in decreased expression of KCNS3 mRNA (PMID 27188386)
- [NOG protein co-treated with Valproic Acid co-treated with the compound co-treated with 4-(5-benzo(1,3)dioxol-5-yl-4-pyridin-2-yl-1H-imidazol-2-yl)benzamide] results in increased expression of KCNS3 mRNA (PMID 27188386)
- [NOG protein co-treated with entinostat co-treated with the compound co-treated with 4-(5-benzo(1,3)dioxol-5-yl-4-pyridin-2-yl-1H-imidazol-2-yl)benzamide] results in decreased expression of KCNT2 mRNA (PMID 27188386)
- [NOG protein co-treated with Panobinostat co-treated with the compound co-treated with 4-(5-benzo(1,3)dioxol-5-yl-4-pyridin-2-yl-1H-imidazol-2-yl)benzamide] results in increased expression of KCNV1 mRNA (PMID 27188386)
- [NOG protein co-treated with trichostatin A co-treated with the compound co-treated with 4-(5-benzo(1,3)dioxol-5-yl-4-pyridin-2-yl-1H-imidazol-2-yl)benzamide] results in increased expression of KCNV1 mRNA (PMID 27188386)
- [NOG protein co-treated with Valproic Acid co-treated with the compound co-treated with 4-(5-benzo(1,3)dioxol-5-yl-4-pyridin-2-yl-1H-imidazol-2-yl)benzamide] results in increased expression of KCNV1 mRNA (PMID 27188386)
- [NOG protein co-treated with Phenylmercuric Acetate co-treated with the compound co-treated with 4-(5-benzo(1,3)dioxol-5-yl-4-pyridin-2-yl-1H-imidazol-2-yl)benzamide] results in decreased expression of KCP mRNA (PMID 27188386)
- [NOG protein co-treated with mercuric bromide co-treated with the compound co-treated with 4-(5-benzo(1,3)dioxol-5-yl-4-pyridin-2-yl-1H-imidazol-2-yl)benzamide] results in increased expression of KCTD1 mRNA (PMID 27188386)
- [NOG protein co-treated with Panobinostat co-treated with the compound co-treated with 4-(5-benzo(1,3)dioxol-5-yl-4-pyridin-2-yl-1H-imidazol-2-yl)benzamide] results in increased expression of KCTD1 mRNA (PMID 27188386)
- [NOG protein co-treated with Phenylmercuric Acetate co-treated with the compound co-treated with 4-(5-benzo(1,3)dioxol-5-yl-4-pyridin-2-yl-1H-imidazol-2-yl)benzamide] results in increased expression of KCTD1 mRNA (PMID 27188386)
- [NOG protein co-treated with trichostatin A co-treated with the compound co-treated with 4-(5-benzo(1,3)dioxol-5-yl-4-pyridin-2-yl-1H-imidazol-2-yl)benzamide] results in increased expression of KCTD1 mRNA (PMID 27188386)
- [NOG protein co-treated with Valproic Acid co-treated with the compound co-treated with 4-(5-benzo(1,3)dioxol-5-yl-4-pyridin-2-yl-1H-imidazol-2-yl)benzamide] results in increased expression of KCTD1 mRNA (PMID 27188386)
- [NOG protein co-treated with Valproic Acid co-treated with the compound co-treated with 4-(5-benzo(1,3)dioxol-5-yl-4-pyridin-2-yl-1H-imidazol-2-yl)benzamide] results in decreased expression of KCTD11 mRNA (PMID 27188386)
- [NOG protein co-treated with entinostat co-treated with the compound co-treated with 4-(5-benzo(1,3)dioxol-5-yl-4-pyridin-2-yl-1H-imidazol-2-yl)benzamide] results in increased expression of KCTD12 mRNA (PMID 27188386)
- [NOG protein co-treated with mercuric bromide co-treated with the compound co-treated with 4-(5-benzo(1,3)dioxol-5-yl-4-pyridin-2-yl-1H-imidazol-2-yl)benzamide] results in increased expression of KCTD12 mRNA (PMID 27188386)
- [NOG protein co-treated with Panobinostat co-treated with the compound co-treated with 4-(5-benzo(1,3)dioxol-5-yl-4-pyridin-2-yl-1H-imidazol-2-yl)benzamide] results in increased expression of KCTD12 mRNA (PMID 27188386)
- [NOG protein co-treated with Phenylmercuric Acetate co-treated with the compound co-treated with 4-(5-benzo(1,3)dioxol-5-yl-4-pyridin-2-yl-1H-imidazol-2-yl)benzamide] results in increased expression of KCTD12 mRNA (PMID 27188386)
- [NOG protein co-treated with trichostatin A co-treated with the compound co-treated with 4-(5-benzo(1,3)dioxol-5-yl-4-pyridin-2-yl-1H-imidazol-2-yl)benzamide] results in increased expression of KCTD12 mRNA (PMID 27188386)
- [NOG protein co-treated with Valproic Acid co-treated with the compound co-treated with 4-(5-benzo(1,3)dioxol-5-yl-4-pyridin-2-yl-1H-imidazol-2-yl)benzamide] results in increased expression of KCTD12 mRNA (PMID 27188386)
- [NOG protein co-treated with Vorinostat co-treated with the compound co-treated with 4-(5-benzo(1,3)dioxol-5-yl-4-pyridin-2-yl-1H-imidazol-2-yl)benzamide] results in increased expression of KCTD12 mRNA (PMID 27188386)
- [NOG protein co-treated with entinostat co-treated with the compound co-treated with 4-(5-benzo(1,3)dioxol-5-yl-4-pyridin-2-yl-1H-imidazol-2-yl)benzamide] results in increased expression of KCTD14 mRNA (PMID 27188386)
- [NOG protein co-treated with Phenylmercuric Acetate co-treated with the compound co-treated with 4-(5-benzo(1,3)dioxol-5-yl-4-pyridin-2-yl-1H-imidazol-2-yl)benzamide] results in decreased expression of KCTD14 mRNA (PMID 27188386)
- [NOG protein co-treated with Valproic Acid co-treated with the compound co-treated with 4-(5-benzo(1,3)dioxol-5-yl-4-pyridin-2-yl-1H-imidazol-2-yl)benzamide] results in increased expression of KCTD14 mRNA (PMID 27188386)
- [NOG protein co-treated with Valproic Acid co-treated with the compound co-treated with 4-(5-benzo(1,3)dioxol-5-yl-4-pyridin-2-yl-1H-imidazol-2-yl)benzamide] results in decreased expression of KCTD15 mRNA (PMID 27188386)
- [NOG protein co-treated with Phenylmercuric Acetate co-treated with the compound co-treated with 4-(5-benzo(1,3)dioxol-5-yl-4-pyridin-2-yl-1H-imidazol-2-yl)benzamide] results in increased expression of KDELR2 mRNA (PMID 27188386)
- [NOG protein co-treated with trichostatin A co-treated with the compound co-treated with 4-(5-benzo(1,3)dioxol-5-yl-4-pyridin-2-yl-1H-imidazol-2-yl)benzamide] results in increased expression of KDELR2 mRNA (PMID 27188386)
- [NOG protein co-treated with Valproic Acid co-treated with the compound co-treated with 4-(5-benzo(1,3)dioxol-5-yl-4-pyridin-2-yl-1H-imidazol-2-yl)benzamide] results in increased expression of KDELR2 mRNA (PMID 27188386)
- [NOG protein co-treated with Valproic Acid co-treated with the compound co-treated with 4-(5-benzo(1,3)dioxol-5-yl-4-pyridin-2-yl-1H-imidazol-2-yl)benzamide] results in increased expression of KDF1 mRNA (PMID 27188386)
- [NOG protein co-treated with Phenylmercuric Acetate co-treated with the compound co-treated with 4-(5-benzo(1,3)dioxol-5-yl-4-pyridin-2-yl-1H-imidazol-2-yl)benzamide] results in decreased expression of KDM2B mRNA (PMID 27188386)
- [NOG protein co-treated with Valproic Acid co-treated with the compound co-treated with 4-(5-benzo(1,3)dioxol-5-yl-4-pyridin-2-yl-1H-imidazol-2-yl)benzamide] results in decreased expression of KDM2B mRNA (PMID 27188386)
- [NOG protein co-treated with Valproic Acid co-treated with the compound co-treated with 4-(5-benzo(1,3)dioxol-5-yl-4-pyridin-2-yl-1H-imidazol-2-yl)benzamide] results in decreased expression of KDM4B mRNA (PMID 27188386)
- [NOG protein co-treated with Phenylmercuric Acetate co-treated with the compound co-treated with 4-(5-benzo(1,3)dioxol-5-yl-4-pyridin-2-yl-1H-imidazol-2-yl)benzamide] results in increased expression of KDM4C mRNA (PMID 27188386)
- [NOG protein co-treated with Valproic Acid co-treated with the compound co-treated with 4-(5-benzo(1,3)dioxol-5-yl-4-pyridin-2-yl-1H-imidazol-2-yl)benzamide] results in increased expression of KDM4C mRNA (PMID 27188386)
- [NOG protein co-treated with Phenylmercuric Acetate co-treated with the compound co-treated with 4-(5-benzo(1,3)dioxol-5-yl-4-pyridin-2-yl-1H-imidazol-2-yl)benzamide] results in decreased expression of KDM4D mRNA (PMID 27188386)
- [NOG protein co-treated with Valproic Acid co-treated with the compound co-treated with 4-(5-benzo(1,3)dioxol-5-yl-4-pyridin-2-yl-1H-imidazol-2-yl)benzamide] results in decreased expression of KDM4D mRNA (PMID 27188386)
- [NOG protein co-treated with Valproic Acid co-treated with the compound co-treated with 4-(5-benzo(1,3)dioxol-5-yl-4-pyridin-2-yl-1H-imidazol-2-yl)benzamide] results in decreased expression of KDM5C mRNA (PMID 27188386)
- [NOG protein co-treated with entinostat co-treated with the compound co-treated with 4-(5-benzo(1,3)dioxol-5-yl-4-pyridin-2-yl-1H-imidazol-2-yl)benzamide] results in decreased expression of KDM6B mRNA (PMID 27188386)
- [NOG protein co-treated with Valproic Acid co-treated with the compound co-treated with 4-(5-benzo(1,3)dioxol-5-yl-4-pyridin-2-yl-1H-imidazol-2-yl)benzamide] results in decreased expression of KDM6B mRNA (PMID 27188386)
- [NOG protein co-treated with Phenylmercuric Acetate co-treated with the compound co-treated with 4-(5-benzo(1,3)dioxol-5-yl-4-pyridin-2-yl-1H-imidazol-2-yl)benzamide] results in decreased expression of KDM7A mRNA (PMID 27188386)
- [NOG protein co-treated with Valproic Acid co-treated with the compound co-treated with 4-(5-benzo(1,3)dioxol-5-yl-4-pyridin-2-yl-1H-imidazol-2-yl)benzamide] results in decreased expression of KDM8 mRNA (PMID 27188386)
- [NOG protein co-treated with belinostat co-treated with the compound co-treated with 4-(5-benzo(1,3)dioxol-5-yl-4-pyridin-2-yl-1H-imidazol-2-yl)benzamide] results in increased expression of KDR mRNA (PMID 27188386)
- [NOG protein co-treated with entinostat co-treated with the compound co-treated with 4-(5-benzo(1,3)dioxol-5-yl-4-pyridin-2-yl-1H-imidazol-2-yl)benzamide] results in increased expression of KDR mRNA (PMID 27188386)
- [NOG protein co-treated with Panobinostat co-treated with the compound co-treated with 4-(5-benzo(1,3)dioxol-5-yl-4-pyridin-2-yl-1H-imidazol-2-yl)benzamide] results in increased expression of KDR mRNA (PMID 27188386)
- [NOG protein co-treated with Vorinostat co-treated with the compound co-treated with 4-(5-benzo(1,3)dioxol-5-yl-4-pyridin-2-yl-1H-imidazol-2-yl)benzamide] results in increased expression of KDR mRNA (PMID 27188386)
- [NOG protein co-treated with Mercuric Chloride co-treated with the compound co-treated with 4-(5-benzo(1,3)dioxol-5-yl-4-pyridin-2-yl-1H-imidazol-2-yl)benzamide] results in increased expression of KDSR mRNA (PMID 27188386)
- [NOG protein co-treated with Phenylmercuric Acetate co-treated with the compound co-treated with 4-(5-benzo(1,3)dioxol-5-yl-4-pyridin-2-yl-1H-imidazol-2-yl)benzamide] results in increased expression of KDSR mRNA (PMID 27188386)
- [NOG protein co-treated with mercuric bromide co-treated with the compound co-treated with 4-(5-benzo(1,3)dioxol-5-yl-4-pyridin-2-yl-1H-imidazol-2-yl)benzamide] results in increased expression of KEAP1 mRNA (PMID 27188386)
- [NOG protein co-treated with p-Chloromercuribenzoic Acid co-treated with the compound co-treated with 4-(5-benzo(1,3)dioxol-5-yl-4-pyridin-2-yl-1H-imidazol-2-yl)benzamide] results in increased expression of KEAP1 mRNA (PMID 27188386)
- [NOG protein co-treated with Phenylmercuric Acetate co-treated with the compound co-treated with 4-(5-benzo(1,3)dioxol-5-yl-4-pyridin-2-yl-1H-imidazol-2-yl)benzamide] results in increased expression of KEAP1 mRNA (PMID 27188386)
- [NOG protein co-treated with Phenylmercuric Acetate co-treated with the compound co-treated with 4-(5-benzo(1,3)dioxol-5-yl-4-pyridin-2-yl-1H-imidazol-2-yl)benzamide] results in increased expression of KHDRBS1 mRNA (PMID 27188386)
- [NOG protein co-treated with Valproic Acid co-treated with the compound co-treated with 4-(5-benzo(1,3)dioxol-5-yl-4-pyridin-2-yl-1H-imidazol-2-yl)benzamide] results in increased expression of KHK mRNA (PMID 27188386)
- [NOG protein co-treated with methylmercuric chloride co-treated with the compound co-treated with 4-(5-benzo(1,3)dioxol-5-yl-4-pyridin-2-yl-1H-imidazol-2-yl)benzamide] results in increased expression of KHSRP mRNA (PMID 27188386)
- [NOG protein co-treated with belinostat co-treated with the compound co-treated with 4-(5-benzo(1,3)dioxol-5-yl-4-pyridin-2-yl-1H-imidazol-2-yl)benzamide] results in increased expression of KIAA0040 mRNA (PMID 27188386)
- [NOG protein co-treated with entinostat co-treated with the compound co-treated with 4-(5-benzo(1,3)dioxol-5-yl-4-pyridin-2-yl-1H-imidazol-2-yl)benzamide] results in increased expression of KIAA0040 mRNA (PMID 27188386)
- [NOG protein co-treated with Panobinostat co-treated with the compound co-treated with 4-(5-benzo(1,3)dioxol-5-yl-4-pyridin-2-yl-1H-imidazol-2-yl)benzamide] results in increased expression of KIAA0040 mRNA (PMID 27188386)
- [NOG protein co-treated with Valproic Acid co-treated with the compound co-treated with 4-(5-benzo(1,3)dioxol-5-yl-4-pyridin-2-yl-1H-imidazol-2-yl)benzamide] results in increased expression of KIAA0040 mRNA (PMID 27188386)

Compound: dorsomorphin (MeSH C516138)
